A simplified overview of the direct ABA biosynthesis in fungi and the indirect biosynthesis in plants
Abscisic Acid as Pathogen Effector and Immune Regulator. Laurens Lievens, et al. Front Plant Sci. 2017;8:587. PMC5395610, Figure 1

A simplified overview of the direct ABA biosynthesis in fungi and the indirect biosynthesis in plants. Yellow background indicates cytosolic compartment, and green background the chloroplast compartment. For more detailed biosynthetic pathways, see Siewers et al. () for the direct pathway in fungi and Finkelstein () for the indirect pathway in plants. Molecular structures in scalable vector graphics (SVG) format were obtained from Wikipedia (https://en.wikipedia.org) on 2017-02-08, and the images were licensed “public domain” by the original authors.

Candidate Homo sapiens genes, from OCR of the figure and alias matching: OFCC1, OTOR
